Insulin signaling in adipocytes (normal condition)
Organism: Homo sapiens. WikiPathways WP3634.
Classified as: fat cell; insulin signaling pathway

The paper (1) describes insulin signalling in human adipocytes under normal and diabetic states using mathematical models based on experimental data. This model corresponds to insulin signalling under normal conditions. Insulin signalling under diabetic condition is represented in WP3635.
The model has been converted to GPML using the PathSBML plugin from PathVIsio, importing the model BIOMD0000000448 from the BioModels Database directly. The layout has been improved manually.

Proteins on this pathway have targeted assays available via the CPTAC Assay Portal.


Genes and proteins (9): TBC1D4, AS160p, SLC2A4, INSR, IRS1, AKT2, RPS6, RPS6KB1, MTOR

Metabolites: X (CHEBI:36080), X (KEGG Compound C00562), insulin (CHEBI:5931), P (CHEBI:28659)

Notes on components:
- INSR: Inactive, plasma membrane
- INSR: Inactive, internalized
- INSR: insulin bound
- INSR: internalized and tyrosine phosphorylated
- INSR: Tyrosine phosphorylated
- X: inactive feedback protein
- X: active feedback protein
References:
- Brännmark C et al. (2013) Insulin signaling in type 2 diabetes: experimental and modeling analyses reveal mechanisms of insulin resistance in human adipocytes. J Biol Chem. PMID 23400783